phosphoribosyl-AMP cyclohydrolase
EC 3.5.4.19
Class: Hydrolases > Acting on carbon-nitrogen bonds, other than peptide bonds > In cyclic amidines
Systematic name: 1-(5-phospho-beta-D-ribosyl)-AMP 1,6-hydrolase
Also called: PRAMP-cyclohydrolase; phosphoribosyladenosine monophosphate cyclohydrolase; 1-(5-phospho-D-ribosyl)-AMP 1,6-hydrolase

[Reaction]
  1-(5-phospho-beta-D-ribosyl)-AMP + H2O = 1-(5-phospho-beta-D-ribosyl)-5-[(5-phospho-beta-D-ribosylamino)methylideneamino]imidazole-4-carboxamide

[Reactions in KEGG]
  Phosphoribosyl-AMP + H2O <=> 5-(5-Phospho-D-ribosylaminoformimino)-1-(5-phosphoribosyl)-imidazole-4-carboxamide (R04037)

[Substrates]
  1-(5-phospho-beta-D-ribosyl)-AMP; H2O

[Products]
  1-(5-phospho-beta-D-ribosyl)-5-[(5-phospho-beta-D-ribosylamino)methylideneamino]imidazole-4-carboxamide

[Pathways]
  Histidine metabolism (map00340)
  Metabolic pathways (map01100)
  Biosynthesis of secondary metabolites (map01110)

[Comment]
  The Neurospora crassa enzyme also catalyses the reactions of EC 1.1.1.23 (histidinol dehydrogenase) and EC 3.6.1.31 (phosphoribosyl-ATP diphosphatase).

[Orthologs]
  phosphoribosyl-AMP cyclohydrolase (hisI, K01496)
  phosphoribosyl-AMP cyclohydrolase / phosphoribosyl-ATP pyrophosphohydrolase (hisIE, K11755): Arabidopsis AT-IE; E. coli hisI
  phosphoribosyl-ATP pyrophosphohydrolase / phosphoribosyl-AMP cyclohydrolase / histidinol dehydrogenase (HIS4, K14152): budding yeast HIS4

[History]
  EC 3.5.4.19 created 1972, modified 1976, modified 1981, modified 2000

[References]
  Minson AC and Creaser EH. Purification of a trifunctional enzyme, catalysing three steps of the histidine pathway, from Neurospora crassa. Biochem J 114:49-56 (1969) PMID:4309307
